Automatic matches of the figure's words to Homo sapiens gene names (unchecked): TLR2, RAC1, TNF, TOLLIP, FADD, TIRAP, NEB, LBP, CD14, MYD88, TAB2, TRAF6, CD40, IRF5, PDC, IRF7, CTSK, TYK2, STAT2

Caption: TLR4/NFƙB pathway. The pink highlights represent targets of Peiminine and its association with the TLR4-mediated NFƙB signalling pathways. KEGG copyright permission was received from Kanehisa laboratories48
Paper: Peiminine attenuates inflammatory bowel disease by suppressing TLR4 mediated NFƙB pathway: an integrated network pharmacology and experimental validation. Bhagyabhumi Shah, et al. Sci Rep. 2026;16(NA). PMC13216634, F3
Pathway figure: TLR4/NFƙB pathway
